RHEA:60664: nocturnin

Enzyme classification: EC 3.1.3.108, nocturnin
Equation: NADPH + H2O = phosphate + NADH
Left side:
- NADPH [NADPH(4−)]: CHEBI:57783; formula C21H26N7O17P3, charge -4; SMILES NC(=O)C1=CN([C@@H]2O[C@H](COP(=O)([O-])OP(=O)([O-])OC[C@H]3O[C@@H](n4cnc5c(N)ncnc54)[C@H](OP(=O)([O-])[O-])[C@@H]3O)[C@@H](O)[C@H]2O)C=CC1
- H2O [water]: CHEBI:15377; formula H2O, charge 0; SMILES O
Right side:
- phosphate [hydrogenphosphate]: CHEBI:43474; formula HO4P, charge -2; SMILES O=P([O-])([O-])O
- NADH [NADH(2−)]: CHEBI:57945; formula C21H27N7O14P2, charge -2; SMILES NC(=O)C1=CN([C@@H]2O[C@H](COP(=O)([O-])OP(=O)([O-])OC[C@H]3O[C@@H](n4cnc5c(N)ncnc54)[C@H](O)[C@@H]3O)[C@@H](O)[C@H]2O)C=CC1
Reaction SMILES (left to right): NC(=O)C1=CN([C@@H]2O[C@H](COP(=O)([O-])OP(=O)([O-])OC[C@H]3O[C@@H](N4C=NC5=C4N=CN=C5N)[C@H](OP(=O)([O-])[O-])[C@@H]3O)[C@@H](O)[C@H]2O)C=CC1.[H]O[H]>>O=P([O-])([O-])O.NC(=O)C1=CN([C@@H]2O[C@H](COP(=O)([O-])OP(=O)([O-])OC[C@H]3O[C@@H](N4C=NC5=C4N=CN=C5N)[C@H](O)[C@@H]3O)[C@@H](O)[C@H]2O)C=CC1
Status: approved, chemically balanced.
Gene Ontology function: GO:0102757 NADPH phosphatase activity
Cross-references: MetaCyc RXN-7703; KEGG R12587

Enzymes curated in Swiss-Prot (6 proteins, 6 organisms):
- Drosophila melanogaster (Fruit fly): cu, Nocturnin (A8JQX3; physiological direction left-to-right; experimental; PMID:31147539)
- Homo sapiens (Human): NOCT, Nocturnin (Q9UK39; physiological direction left-to-right; experimental; PMID:31147539)
- Methanocaldococcus jannaschii (strain ATCC 43067 / DSM 2661 / JAL-1 / JCM 10045 / NBRC 100440) (Methanococcus jannaschii): MJ0917, Bifunctional NADP phosphatase/NAD kinase (Q58327; physiological direction left-to-right; experimental; PMID:16192277)
- Mus musculus (Mouse): Noct, Nocturnin (O35710; physiological direction left-to-right; by similarity)
- Rattus norvegicus (Rat): Noct, Nocturnin (Q9ET55; physiological direction left-to-right; by similarity)
- Xenopus laevis (African clawed frog): noct, Nocturnin (P79942; physiological direction left-to-right; by similarity)

Literature: PMID:29860338, PMID:18391451, PMID:31147539, PMID:16192277, PMID:30389976
